# FLOWER_MERISTEM

Organism: Arabidopsis thaliana
Source: PlantGSEA

PO:0000229 flower meristem

Genes (92):
AGF2, AGL12, AP3, ARF4, ARP6, ATHB-15, BLH8, BOP2, CKX3, CKX5, CLV1, CLV2, CLV3, CRN, DCL1, DYT1, ECR1, EMF2, ENDO3, ENP, ETT, FPF1, GAMMA-H2AX, GIK, GIS,
GIS2, GMI1, GRF3, GRP2, HB-3, HB-7, HB51, HDG2, HTA13, HTA2, HTA6, HTA8, JLO, KNATM, LTP3, MIR164c, ML1, ML4, ML5, MOS1, MURE, MYB17, MYB65, NAP7, NSN1,
PAP23, PDF2, PFS2, PHB, PHV, PLP3a, PRP39, PRS, PTL, PUCHI, QQT1, RAPTOR1, RAPTOR2, RBL, RCK, REV, RHF1A, ROXY2, RPN1A, RPT5A, RPT5B, RTE1, SEP3, SGF29a, SGF29b,
SKB1, SPL3, STV1, TAA1, TCP1, TEL1, TEL2, TFL1, TPD1, TPL, TRN2, UFO, VDD, VIM1, WUS, YUC1, YUC4

Collection: other
